Relations of Homo sapiens HPN-AS1 in Comparative Toxicogenomics Database, through Pathway Commons

HPN-AS1 is affected by 4,4'-sulfonyldiphenol [PMID 31601247]; benzo[a]pyrene [PMID 30157460]; benzo[e]pyrene [PMID 30157460]; bisphenol A [PMID 31601247]; cisplatin [PMID 27392435]; methapyrilene [PMID 30157460]; pentanal [PMID 26079696].